ACE2 (Homo sapiens): relations recorded in Comparative Toxicogenomics Database
Gene-to-gene relations here were derived automatically, often by joining two papers through a shared chemical. They need not mean that one gene acts on the other.

ACE2 changes the state of AGT [PMID 2443571, 2708524, 10924499, 10969042, 11815627, 15283675]; MAPK1 [PMID 26862037]; MAPK3 [PMID 26862037]; NFKBIA [PMID 26862037]; PARP1 [PMID 35622184]; PTK2.
ACE2 controls expression of AGT [PMID 26862037]; AGTR1 [PMID 26862037]; CCL2 [PMID 26862037]; CXCL8 [PMID 26862037]; CYP3A4; IL6 [PMID 26862037].
ACE2 has its expression controlled by ATF6 [PMID 27638906]; CAV1; ERN1 [PMID 27638906]; NOG [PMID 27188386]; PPARA [PMID 19710929].
ACE2 has its state changed by AQP7 [PMID 11972053, 32406909]; AQP9 [PMID 11972053, 19341753, 32406909]; AS3MT [PMID 28537708, 32406909]; CTSL [PMID 19321428, 22816037, 23968587, 32406909, 33774649, 34542788 and 1 more]; CYP2D6 [PMID 15932952, 33609497]; GSTO1 [PMID 16930657, 32406909]; PNP [PMID 12928150, 19248796, 32406909]; SLCO1B1 [PMID 16479312, 32406909].
ACE2 is affected by (S)-colchicine [PMID 32808185]; 17alpha-ethynylestradiol [PMID 32808185]; 6-propyl-2-thiouracil [PMID 32808185]; 8-Br-cAMP [PMID 22079614]; CGP 52608 [PMID 28238834]; Chlormadinone acetate [PMID 32808185]; D-penicillamine [PMID 32808185]; EC 3.4.15.1 (peptidyl-dipeptidase A) inhibitor [PMID 25534429]; Iodine aqueous [PMID 29673971]; L-ascorbic acid [PMID 17639512]; N-benzyloxycarbonyl-L-leucyl-L-leucyl-L-leucinal [PMID 27638906]; Omeprazole [PMID 32808185]; Rosiglitazone [PMID 32808185]; acarbose [PMID 32808185]; acetic acid [4-[2-(dimethylamino)ethoxy]-2-methyl-5-propan-2-ylphenyl] ester [PMID 32808185]; aflatoxin B1 [PMID 27153756]; all-trans-retinol [PMID 32808185]; amitriptyline [PMID 32808185]; aprindine [PMID 21859683]; arsenite(3-) [PMID 32406909]; azathioprine [PMID 32808185]; benzbromarone [PMID 32808185]; benzo[a]pyrene [PMID 27901495]; caffeine [PMID 35688186]; chloramphenicol [PMID 32808185].
ACE2 is affected by chlorpromazine [PMID 32808185]; chlorpropamide [PMID 32808185]; cobalt dichloride [PMID 29673971]; copper(II) sulfate [PMID 18579281, 19549813]; cyclophosphamide [PMID 32808185]; danazol [PMID 32808185]; dantrolene [PMID 32808185]; desloratadine; dexamethasone [PMID 32808185]; diazepam [PMID 32808185]; diclofenac [PMID 32808185]; diminazene [PMID 21859683]; diminazene diaceturate [PMID 25301841, 26862037, 28688122]; disopyramide [PMID 32808185]; disulfiram [PMID 32808185]; dorsomorphin [PMID 27188386]; doxepin [PMID 32808185]; doxorubicin [PMID 28940058, 29803840, 30031762]; endosulfan [PMID 36513242]; ethambutol [PMID 32808185]; ethionamide [PMID 32808185]; etoposide [PMID 29397400, 32808185]; flutamide [PMID 32808185]; gemfibrozil [PMID 32808185]; glyburide [PMID 32808185].
ACE2 is affected by griseofulvin [PMID 32808185]; hydroquinone [PMID 31256213]; hydroxyzine [PMID 21859683, 32808185]; imipramine [PMID 32808185]; isoniazide [PMID 19321428, 22816037, 32808185, 33774649, 34542788, 34611326]; ketoconazole [PMID 32808185]; labetalol [PMID 21859683]; levonorgestrel [PMID 19074003]; lipopolysaccharide [PMID 26862037]; lomustine [PMID 32808185]; loratadine; metformin [PMID 32808185]; methimazole [PMID 32808185]; naproxen [PMID 32808185]; nickel atom [PMID 24768652]; nicotianamine [PMID 26106051]; nimesulide [PMID 32808185]; papaverine [PMID 32808185]; paracetamol [PMID 32808185]; pentanal [PMID 26079696]; phenobarbital [PMID 32808185]; phenylmercury acetate [PMID 26272509, 27188386]; phenytoin [PMID 32808185]; pirinixic acid [PMID 19710929]; quercetin [PMID 17639512].
ACE2 is affected by quinidine [PMID 32808185]; rifampicin [PMID 32808185]; simvastatin [PMID 32808185]; sulfasalazine [PMID 32808185]; sulindac [PMID 32808185]; sunitinib [PMID 31533062]; testosterone undecanoate [PMID 19074003]; tetracycline [PMID 32808185]; theophylline [PMID 32808185]; triclosan [PMID 28940058]; valproic acid [PMID 25979313, 32808185].
ACE2 is in a complex with G3BP1; RORA.